Drug group: Buparlisib
KEGG drug group DG01823

## Class
Antineoplastic
DG03139  PI3K inhibitor

## Members
D10584  Buparlisib (USAN/INN)
D10609  Buparlisib hydrochloride (JAN/USAN)
